Cartilage development enabled by chd7 Drer
Organism: Danio rerio
Type: Gene Ontology causal activity model

Activities:
1. ATP-dependent chromatin remodeler activity, enabled by chd7 [mutant phenotype: PMID 36568983]
   occurs in: nucleus [PMID 36568983]
   part of: cartilage development (input basihyal cartilage) [PMID 36568983]

Gene products: chd7